PKIG: pathway-derived functional interactions
Reactome functional interaction network. Organism: Homo sapiens.

PKIG is acted on by [expression control] GATA2.